MNXR162681: reaction in the MetaNetX namespace

Reaction: selenite + glutathione = glutathione disulfide + Selenodiglutathione + H2O
Not balanced or not checked.

The same reaction in each source database:
- BiGG SLGTH: Selenodiglutathione + Oxidized glutathione + H2O H2O = Reduced glutathione + H+ + Selenite
